Purine metabolism in Nitrosomonas europaea
Subsystem of Canto-Encalada2022-FBA of simultaneous degradation of ammonia and pollutants (BioModels BIOMD0000001061), a genome-scale metabolic model of Nitrosomonas europaea. It holds 44 reactions and 39 genes.
The model assigns no subsystems; reactions are grouped by the KEGG pathway of their KEGG reaction, so a group may be only a fragment of its pathway.

1. Adenylate kinase, EC 2.7.4.3
   AMP + ATP <-> 2 ADP  (cytosol)
   Genes: ALW85_RS10065

2. Adenine phosphoribosyltransferase, EC 2.4.2.7, 2.4.2.8
   Adenine + 5-Phospho-alpha-D-ribose 1-diphosphate -> AMP + Diphosphate  (cytosol)
   Genes: ALW85_RS00940

3. ATP maintenance requirement, EC 3.6.1.15, 3.6.1.3, 3.6.1.5, 3.6.1.8, 3.6.3.1, 3.6.3.10, 3.6.3.11, 3.6.3.12, 3.6.3.14, 3.6.3.15, 3.6.3.16, 3.6.3.17, 3.6.3.18, 3.6.3.19, 3.6.3.2, 3.6.3.20, 3.6.3.21, 3.6.3.22, 3.6.3.23, 3.6.3.24, 3.6.3.25, 3.6.3.26, 3.6.3.27, 3.6.3.28, 3.6.3.29, 3.6.3.3, 3.6.3.30, 3.6.3.31, 3.6.3.32, 3.6.3.33, 3.6.3.34, 3.6.3.35, 3.6.3.36, 3.6.3.37, 3.6.3.38, 3.6.3.39, 3.6.3.4, 3.6.3.40, 3.6.3.41, 3.6.3.42, 3.6.3.43, 3.6.3.44, 3.6.3.46, 3.6.3.47, 3.6.3.48, 3.6.3.49, 3.6.3.5, 3.6.3.50, 3.6.3.51, 3.6.3.52, 3.6.3.53, 3.6.3.54, 3.6.3.6, 3.6.3.7, 3.6.3.8, 3.6.3.9, 3.6.4.1, 3.6.4.10, 3.6.4.11, 3.6.4.12, 3.6.4.13, 3.6.4.2, 3.6.4.3, 3.6.4.4, 3.6.4.5, 3.6.4.6, 3.6.4.7, 3.6.4.8, 3.6.4.9
   ATP + H2O -> ADP + H+ + Phosphate  (cytosol)

4. Deoxyadenylate kinase, EC 2.7.4.11, 2.7.4.13, 2.7.4.3
   ATP + DAMP <-> ADP + DADP  (cytosol)
   Genes: ALW85_RS10065

5. Nucleoside-diphosphate kinase (ATP:dADP), EC 2.7.4.6
   ATP + DADP <-> ADP + DATP  (cytosol)
   Genes: ALW85_RS00760

6. Deoxyguanylate kinase (dGMP:ATP), EC 2.7.4.12, 2.7.4.13, 2.7.4.8
   ATP + DGMP <-> ADP + DGDP  (cytosol)
   Genes: ALW85_RS11780

7. Nucleoside-diphosphate kinase (ATP:dGDP), EC 2.7.4.6
   ATP + DGDP <-> ADP + DGTP  (cytosol)
   Genes: ALW85_RS00760

8. Glutamine phosphoribosyldiphosphate amidotransferase, EC 2.4.2.14
   L-Glutamine + H2O + 5-Phospho-alpha-D-ribose 1-diphosphate -> L-Glutamate + Diphosphate + 5-Phospho-beta-D-ribosylamine  (cytosol)
   Genes: ALW85_RS03650

9. Phosphoribosylglycinamide synthase, EC 6.3.4.13
   ATP + Glycine + 5-Phospho-beta-D-ribosylamine -> ADP + N1-(5-Phospho-D-ribosyl)glycinamide + H+ + Phosphate  (cytosol)
   Genes: ALW85_RS04585

10. Phosphoribosylglycinamide formyltransferase, EC 2.1.2.2
   10-Formyltetrahydrofolate + N1-(5-Phospho-D-ribosyl)glycinamide <-> N2-Formyl-N1-(5-phospho-D-ribosyl)glycinamide + H+ + 5,6,7,8-Tetrahydrofolate  (cytosol)
   Genes: ALW85_RS00485

11. Phosphoribosylaminoimidazolecarboxamide formyltransferase, EC 2.1.2.3
   10-Formyltetrahydrofolate + 5-Amino-1-(5-Phospho-D-ribosyl)imidazole-4-carboxamide <-> 5-Formamido-1-(5-phospho-D-ribosyl)imidazole-4-carboxamide + 5,6,7,8-Tetrahydrofolate  (cytosol)
   Genes: ALW85_RS04580

12. IMP cyclohydrolase, EC 2.1.2.3, 3.5.4.10
   H2O + IMP <-> 5-Formamido-1-(5-phospho-D-ribosyl)imidazole-4-carboxamide  (cytosol)
   Genes: ALW85_RS04580

13. GTP diphosphokinase, EC 2.7.6.5
   ATP + GTP -> AMP + Guanosine 3'-diphosphate 5'-triphosphate + H+  (cytosol)
   Genes: ALW85_RS01940

14. Nucleoside-diphosphate kinase (ATP:GDP), EC 2.7.4.6
   ATP + GDP <-> ADP + GTP  (cytosol)
   Genes: ALW85_RS00760

15. Phosphoribosylaminoimidazolesuccinocarboxamide synthase, EC 6.3.2.6
   5-amino-1-(5-phospho-D-ribosyl)imidazole-4-carboxylate + L-Aspartate + ATP <-> (S)-2-[5-Amino-1-(5-phospho-D-ribosyl)imidazole-4-carboxamido]succinate + ADP + H+ + Phosphate  (cytosol)
   Genes: ALW85_RS04530

16. Adenylosuccinate lyase, EC 4.3.2.2
   (S)-2-[5-Amino-1-(5-phospho-D-ribosyl)imidazole-4-carboxamido]succinate -> 5-Amino-1-(5-Phospho-D-ribosyl)imidazole-4-carboxamide + Fumarate  (cytosol)
   Genes: ALW85_RS10150

17. Pyruvate kinase, EC 2.7.1.40
   ADP + H+ + Phosphoenolpyruvate -> ATP + Pyruvate  (cytosol)
   Genes: ALW85_RS01715

18. Ribonucleoside triphosphate reductase  ATP, EC 1.17.4.2
   ATP + Reduced thioredoxin -> DATP + H2O + Oxidized thioredoxin  (cytosol)
   Genes: ALW85_RS05390

19. Ribonucleoside triphosphate reductase  GTP, EC 1.17.4.2
   GTP + Reduced thioredoxin -> DGTP + H2O + Oxidized thioredoxin  (cytosol)
   Genes: ALW85_RS05390

20. Phosphoribosylaminoimidazole carboxylase (mutase rxn), EC 5.4.99.18
   5-amino-1-(5-phospho-D-ribosyl)imidazole-4-carboxylate <-> 5-phosphoribosyl-5-carboxyaminoimidazole  (cytosol)
   Genes: ALW85_RS04540

21. Ap4A hydrolase, EC 3.6.1.41
   H2O + P1,P4-Bis(5'-adenosyl) tetraphosphate -> 2 ADP + 2 H+  (cytosol)
   Genes: ALW85_RS03220

22. 5'-nucleotidase (dAMP), EC 3.1.3.5, 3.1.3.89
   DAMP + H2O -> Phosphate + Deoxyadenosine  (cytosol)
   Genes: ALW85_RS04970

23. 5'-nucleotidase (AMP), EC 3.1.3.5
   AMP + H2O -> Phosphate + Adenosine  (cytosol)
   Genes: ALW85_RS04970

24. Adenosine kinase, EC 2.7.1.20, 2.7.1.74
   ATP + Adenosine -> ADP + AMP + H+  (cytosol)
   Genes: ALW85_RS10065

25. 5'-nucleotidase (dGMP), EC 3.1.3.5, 3.1.3.89
   DGMP + H2O -> Phosphate + Deoxyguanosine  (cytosol)
   Genes: ALW85_RS04970

26. Nucleoside-triphosphatase (ATP), EC 3.6.1.15, 3.6.1.3, 3.6.1.5, 3.6.1.8, 3.6.3.1, 3.6.3.10, 3.6.3.11, 3.6.3.12, 3.6.3.14, 3.6.3.15, 3.6.3.16, 3.6.3.17, 3.6.3.18, 3.6.3.19, 3.6.3.2, 3.6.3.20, 3.6.3.21, 3.6.3.22, 3.6.3.23, 3.6.3.24, 3.6.3.25, 3.6.3.26, 3.6.3.27, 3.6.3.28, 3.6.3.29, 3.6.3.3, 3.6.3.30, 3.6.3.31, 3.6.3.32, 3.6.3.33, 3.6.3.34, 3.6.3.35, 3.6.3.36, 3.6.3.37, 3.6.3.38, 3.6.3.39, 3.6.3.4, 3.6.3.40, 3.6.3.41, 3.6.3.42, 3.6.3.43, 3.6.3.44, 3.6.3.46, 3.6.3.47, 3.6.3.48, 3.6.3.49, 3.6.3.5, 3.6.3.50, 3.6.3.51, 3.6.3.52, 3.6.3.53, 3.6.3.54, 3.6.3.6, 3.6.3.7, 3.6.3.8, 3.6.3.9, 3.6.4.1, 3.6.4.10, 3.6.4.11, 3.6.4.12, 3.6.4.13, 3.6.4.2, 3.6.4.3, 3.6.4.4, 3.6.4.5, 3.6.4.6, 3.6.4.7, 3.6.4.8, 3.6.4.9
   ATP + H2O -> ADP + H+ + Phosphate  (cytosol)
   Genes: (ALW85_RS01010 and ALW85_RS01100 and ALW85_RS01105 and ALW85_RS07705 and ALW85_RS09640) or ALW85_RS05315 or ALW85_RS06320 or ALW85_RS03035 or (ALW85_RS01040 and ALW85_RS01045 and ALW85_RS01050 and ALW85_RS01055 and ALW85_RS01060 and ALW85_RS01065 and ALW85_RS01070 and ALW85_RS01075)

27. Nucleoside-triphosphatase (ITP), EC 3.6.1.5
   H2O + ITP -> H+ + Phosphate + IDP  (cytosol)
   Genes: ALW85_RS00440

28. Nucleoside-triphosphatase (GTP), EC 3.6.1.15, 3.6.1.5, 3.6.5.1, 3.6.5.2, 3.6.5.3, 3.6.5.4, 3.6.5.5, 3.6.5.6
   GTP + H2O -> GDP + H+ + Phosphate  (cytosol)
   Genes: ALW85_RS00440

29. Nucleoside triphosphate pyrophosphorylase (ditp), EC 3.6.1.-, 3.6.1.66
   H2O + DITP(4-) -> H+ + Diphosphate + DIMP C10H12N4O7P  (cytosol)
   Genes: ALW85_RS01465

30. Nucleoside triphosphate pyrophosphorylase (xtp), EC 3.6.1.-, 3.6.1.66
   H2O + XTP -> H+ + Diphosphate + Xanthosine 5'-phosphate  (cytosol)
   Genes: ALW85_RS01465

31. GMP synthase, EC 6.3.5.2
   ATP + L-Glutamine + H2O + Xanthosine 5'-phosphate -> AMP + L-Glutamate + GMP + 2 H+ + Diphosphate  (cytosol)
   Genes: ALW85_RS00520

32. Guanylate kinase (GMP:ATP), EC 2.7.4.8
   ATP + GMP <-> ADP + GDP  (cytosol)
   Genes: ALW85_RS11780

33. 5'-nucleotidase (GMP), EC 3.1.3.5
   GMP + H2O -> Phosphate + Guanosine  (cytosol)
   Genes: ALW85_RS04970

34. GMP synthase, EC 6.3.5.2
   ATP + Ammonium + Xanthosine 5'-phosphate -> AMP + GMP + 2 H+ + Diphosphate  (cytosol)
   Genes: ALW85_RS00520

35. 5'-nucleotidase (XMP), EC 3.1.3.5
   H2O + Xanthosine 5'-phosphate -> Phosphate + Xanthosine  (cytosol)
   Genes: ALW85_RS04970

36. Nucleoside triphosphate pyrophosphorylase (itp), EC 3.6.1.-, 3.6.1.8, 3.6.1.9
   H2O + ITP -> H+ + IMP + Diphosphate  (cytosol)
   Genes: ALW85_RS01465

37. Adenylosuccinate synthase, EC 6.3.4.4
   L-Aspartate + GTP + IMP -> N6-(1,2-Dicarboxyethyl)-AMP + GDP + 2 H+ + Phosphate  (cytosol)
   Genes: ALW85_RS06670

38. Adenylsuccinate lyase, EC 4.3.2.2
   N6-(1,2-Dicarboxyethyl)-AMP -> AMP + Fumarate  (cytosol)
   Genes: ALW85_RS10150

39. IMP dehydrogenase, EC 1.1.1.205
   H2O + IMP + NAD+ -> H+ + NADH + Xanthosine 5'-phosphate  (cytosol)
   Genes: ALW85_RS00525

40. 5'-nucleotidase (IMP), EC 3.1.3.5, 3.1.3.99
   H2O + IMP -> Phosphate + Inosine  (cytosol)
   Genes: ALW85_RS04970

41. Guanosine-3',5'-bis(diphosphate) 3'-diphosphatase, EC 3.1.7.2
   H2O + Guanosine 3',5'-bis(diphosphate) -> GDP + Diphosphate  (cytosol)
   Genes: ALW85_RS01940

42. Pyruvate kinase(3), EC 2.7.1.40
   GDP + H+ + Phosphoenolpyruvate -> GTP + Pyruvate  (cytosol)
   Genes: ALW85_RS01715

43. Ribonucleoside-diphosphate reductase (ADP), EC 1.17.4.1
   ADP + Reduced thioredoxin -> DADP + H2O + Oxidized thioredoxin  (cytosol)
   Genes: ALW85_RS12620 and ALW85_RS12625

44. Ribonucleoside-diphosphate reductase (GDP), EC 1.17.4.1
   GDP + Reduced thioredoxin -> DGDP + H2O + Oxidized thioredoxin  (cytosol)
   Genes: ALW85_RS12620 and ALW85_RS12625